Relations of Homo sapiens DEPDC1 in PhosphoSitePlus, through Pathway Commons

DEPDC1 has its phosphorylation controlled by CDK1 [PMID 20860994, 23186163, 24719451, 28602627].